L-glutamate degradation VII (to butanoate)

Organisms with evidence: Haloarcula marismortui, Clostridium cochlearium, Clostridium tetanomorphum, Sulfurisphaera tokodaii str. 7, Methanothermobacter thermautotrophicus str. Delta H, Thermotoga maritima, Trichomonas vaginalis, Clostridium acetobutylicum, Hydrogenobacter thermophilus, Pyrococcus furiosus, Methanococcus maripaludis, Chlamydomonas reinhardtii, Pseudomonas simiae, Homo sapiens, Enterococcus faecalis, Clostridium kluyveri, Cupriavidus necator, Metallosphaera sedula, Escherichia coli str. K-12 substr. MG1655, Cereibacter sphaeroides, Clostridium acetobutylicum ATCC 824, Methylibium petroleiphilum PM1, Saccharomyces cerevisiae, Arabidopsis thaliana, Methanothermococcus thermolithotrophicus, Clostridium beijerinckii, Pseudomonas putida, Rhodospirillum rubrum, Methanosarcina barkeri, Caldanaerobacter subterraneus subsp. tengcongensis
Source: MetaCyc
The source copy stores no step order; order and directions below are inferred from shared metabolites.

Identifier: GLUDEG-II-PWY
Synonyms: L-glutamate fermentation; mesaconate pathway; L-glutamate degradation VII (to butyrate); L-glutamic acid degradation VII (to butanoic acid); methylaspartate pathway
Pathway class: Fermentation to Butanoate; L-glutamate Degradation
Sub-pathways: pyruvate fermentation to butanoate
Expected taxonomic range: Bacillota; Pseudomonadota

Reaction steps:
1. L-glutamate <=> (2S, 3S)-3-methylaspartate (EC 5.4.99.1; METHYLASPARTATE-MUTASE-RXN)
   enzyme: glutamate mutase [Haloarcula marismortui], encoded by mamB (rrnAC0685) + mamA (rrnAC0684)
   enzyme: glutamate mutase [Clostridium cochlearium], encoded by glmE (P80077); cofactors: adenosylcobalamin; located in cytosol
   enzyme: glutamate mutase, gene not recorded (protein glutamate mutase σ subunit + glutamate mutase ε subunit); inhibited by hydrazine
   enzyme: glutamate mutase [Clostridium cochlearium], encoded by glmS; located in cytosol
   enzyme: glutamate mutase, encoded by mamA
2. (2S, 3S)-3-methylaspartate <=> ammonium + mesaconate (EC 4.3.1.2; METHYLASPARTATE-AMMONIA-LYASE-RXN)
   enzyme: methylaspartate ammonia-lyase [Haloarcula marismortui], encoded by mal (rrnAC0687)
   enzyme: 3-methylaspartase [Clostridium tetanomorphum], encoded by Q05514; cofactors: Mg2+, K+
3. H2O + mesaconate <=> (S)-citramalate (EC 4.2.1.34; S-2-METHYLMALATE-DEHYDRATASE-RXN)
   enzyme: citramalate hydrolyase, gene not recorded (protein component I + component II); inhibited by L-tartrate (competitive), succinate (competitive), (R)-malate (competitive)
4. (S)-citramalate <=> pyruvate + acetate (EC 4.1.3.22; CITRAMALATE-LYASE-RXN)
   enzyme: citramalate lyase, gene not recorded (protein subunit of citramalate-ACP transferase + subunit of citramalyl-S-ACP lyase + subunit of citramalate lyase ACP); cofactors: Mg2+
5. pyruvate + coenzyme A + 2 oxidized ferredoxin [iron-sulfur] cluster <=> acetyl-CoA + CO2 + 2 reduced ferredoxin [iron-sulfur] cluster + H+ (EC 1.2.7.1; PYRUFLAVREDUCT-RXN)
   enzyme: pyruvate:ferredoxin oxidoreductase [Sulfolobus tokodaii], encoded by ST2300 (P72578); cofactors: a [4Fe-4S] iron-sulfur cluster, thiamine diphosphate, Mg2+
   enzyme: pyruvate synthase [Methanothermobacter thermautotrophicus], encoded by porA (MTH_1739) + porB (MTH_1738) + porC (MTH_1740) + porD (MTH_1740.1); cofactors: a [4Fe-4S] iron-sulfur cluster
   enzyme: pyruvate:ferredoxin oxidoreductase, gene not recorded; cofactors: thiamine diphosphate
   enzyme: pyruvate synthase, gene not recorded
   enzyme: pyruvate:ferredoxin oxidoreductase, gene not recorded (protein α subunit + β subunit); cofactors: a [4Fe-4S] iron-sulfur cluster, thiamine diphosphate; inhibited by coenzyme A (competitive)
   enzyme: pyruvate-ferredoxin oxidoreductase, gene not recorded
   enzyme: pyruvate:ferredoxin oxidoreductase [Thermotoga maritima], encoded by porA (TM_0017) + porB (TM_0018) + porC (TM_0015) + porD (TM_0016); cofactors: a [2Fe-2S] iron-sulfur cluster, a [4Fe-4S] iron-sulfur cluster, thiamine diphosphate; inhibited by nitrite
   enzyme: pyruvate:ferredoxin oxidoreductase [Trichomonas vaginalis], encoded by pfoA (Q27088); cofactors: a [4Fe-4S] iron-sulfur cluster, thiamine diphosphate; inhibited by acetyl-CoA (competitive)
   enzyme: pyruvate synthase [Clostridium acetobutylicum], encoded by pfoA (Q97GY6); cofactors: thiamine diphosphate; inhibited by coenzyme A
   enzyme: pyruvate-ferredoxin oxidoreductase, gene not recorded (protein pyruvate-ferredoxin oxidoreductase subunit); cofactors: thiamine, an iron-sulfur cluster
   enzyme: pyruvate:ferredoxin oxidoreductase [Hydrogenobacter thermophilus], encoded by porA (Q9LBF9) + porB (Q9LBF8) + porG (Q9LBF7) + porD (Q9LBG0)
   enzyme: pyruvate ferredoxin oxidoreductase, gene not recorded (protein pyruvate ferredoxin oxidoreductase α subunit + pyruvate ferredoxin oxidoreductase β subunit + pyruvate ferredoxin oxidoreductase δ subunit + pyruvate ferredoxin oxidoreductase γ subunit)
   enzyme: pyruvate:ferredoxin oxidoreductase, gene not recorded
   enzyme: pyruvate synthase [Pyrococcus furiosus], encoded by porG, porD, porB, porA
   enzyme: pyruvate synthase [Hydrogenobacter thermophilus], encoded by porE
   enzyme: pyruvate synthase [Methanococcus maripaludis], encoded by porD, porC, porB, porA
   enzyme: pyruvate synthase [Chlamydomonas reinhardtii], encoded by PFR1
6. 2 acetyl-CoA <=> acetoacetyl-CoA + coenzyme A (EC 2.3.1.16, 2.3.1.9; ACETYL-COA-ACETYLTRANSFER-RXN)
   enzyme: acetyl-CoA C-acetyltransferase [Pseudomonas simiae], encoded by PS417_10515 (A0A1N7U0F8)
   enzyme: acetyl-CoA acetyltransferase [Homo sapiens], encoded by ACAT1 (P24752); activated by Na+ (allosteric), K+ (allosteric)
   enzyme: acetyl-CoA C-acetyltransferase [Enterococcus faecalis], encoded by mvaE (Q9FD70); inhibited by coenzyme A (competitive)
   enzyme: acetyl-CoA acetyltransferase [Clostridium kluyveri], encoded by thlA1 (A5N3I5); cofactors: L-selenomethionine
   enzyme: acetyl-CoA C-acetyltransferase, gene not recorded (protein acetyl-CoA C-acetyltransferase monomer)
   enzyme: acetyl-CoA acetyltransferase [Cupriavidus necator], encoded by phbA (H16_A1438)
   enzyme: acetyl-CoA C-acetyltransferase [Cupriavidus necator], encoded by bktB (H16_A1445)
   enzyme: acetoacetyl-CoA β-ketothiolase [Metallosphaera sedula], encoded by Msed_0656 (A4YEH9)
   enzyme: acetoacetyl-CoA thiolase, gene not recorded
   enzyme: acetyl-CoA acetyltransferase [Escherichia coli], encoded by atoB (b2224); inhibited by acetoacetyl-CoA; located in cytosol
   enzyme: acetyl-CoA acetyltransferase [Cereibacter sphaeroides], encoded by phaA (Q3IZW1)
   enzyme: acetyl-CoA acetyltransferase [Homo sapiens], encoded by ACAT2 (Q9BWD1)
   enzyme: acetyl-CoA acetyltransferase [Clostridium acetobutylicum], encoded by thl (CA_C2873); inhibited by iodoacetamide, 5,5'-dithio-bis-2-nitrobenzoate, coenzyme A (competitive), ATP, butanoyl-CoA; located in cytosol
   enzyme: acetyl-CoA C-acetyltransferase [Methylibium petroleiphilum PM1], encoded by Mpe_A3367 (A2SL81)
   enzyme: acetyl-CoA acetyltransferase [Saccharomyces cerevisiae], encoded by ERG10 (YPL028W); located in cytoplasm
   enzyme: acetyl-CoA acetyltransferase [Arabidopsis thaliana], encoded by AACT2, AACT1
   enzyme: acetyl-CoA acetyltransferase [Methanothermococcus thermolithotrophicus], encoded by mvaE (A0A384E138)
7. acetoacetyl-CoA + NADH + H+ <=> (S)-3-hydroxybutanoyl-CoA + NAD+ (EC 1.1.1.35; RXN-11662)
   enzyme: (S)-3-hydroxybutanoyl-CoA dehydrogeanse [Methylibium petroleiphilum PM1], encoded by mdpX (A2SP28)
   enzyme: (S)-3-hydroxybutyryl-CoA dehydrogenase [Metallosphaera sedula], encoded by Msed_0399 (A4YDS4)
   enzyme: hydroxybutyryl-coA dehydrogenase [Clostridium acetobutylicum], encoded by hbd (CA_C2708)
   enzyme: (S)-3-hydroxybutyryl-CoA dehydrogenase [Clostridium beijerinckii], encoded by hbd (Q8RMI3)
8. (S)-3-hydroxybutanoyl-CoA <=> H2O + crotonyl-CoA (EC 4.2.1.150; RXN-11667)
   enzyme: (S)-3-hydroxybutanoyl-CoA hydro-lyase (crotonoyl-CoA-forming), gene not recorded (protein enoyl-CoA hydratase subunit)
   enzyme: crotonase [Clostridium kluyveri], encoded by crt1 (A5N5C7)
   enzyme: crotonyl-CoA hydratase [Metallosphaera sedula], encoded by Msed_0399 (A4YDS4)
   enzyme: (S)-3-hydroxybutanoyl-CoA hydratase, gene not recorded (protein enoyl-CoA hydratase)
   enzyme: 3-hydroxybutyryl-CoA dehydratase [Clostridium acetobutylicum], encoded by crt (CA_C2712); inhibited by crotonyl-CoA
   enzyme: (S)-3-hydroxybutanoyl-CoA dehydrogenase [Pseudomonas putida], encoded by ech
9. crotonyl-CoA + 2 NADH + 2 oxidized ferredoxin [iron-sulfur] cluster => butanoyl-CoA + 2 NAD+ + 2 reduced ferredoxin [iron-sulfur] cluster (EC 1.3.1.109; RXN-16834)
   enzyme: butanoyl-CoA dehydrogenase (NAD+, ferredoxin), gene not recorded
10. butanoyl-CoA + phosphate <=> butanoyl phosphate + coenzyme A (EC 2.3.1.19; PHOSPHATE-BUTYRYLTRANSFERASE-RXN)
   enzyme: phosphotransbutyrylase [Clostridium acetobutylicum], encoded by ptb (CA_C3076); inhibited by NADPH, butanoyl phosphate (competitive), butanoyl-CoA (competitive), phosphate (noncompetitive), butanoyl phosphate (noncompetitive), NADP+, ATP, AMP, ADP
11. butanoyl phosphate + ADP <=> butanoate + ATP (EC 2.7.2.14, 2.7.2.7; BUTYRATE-KINASE-RXN)
   enzyme: butyrate kinase [Clostridium acetobutylicum], encoded by buk1 (CA_C3075); inhibited by iodoacetamide
12. H2 + 2 oxidized ferredoxin [iron-sulfur] cluster <=> 2 reduced ferredoxin [iron-sulfur] cluster + 2 H+ (EC 1.12.7.2; HYDROG-RXN)
   enzyme: Fe hydrogenase, gene not recorded; activated by Fe-hydrogenase assembly protein
   enzyme: hydrogenase [Rhodospirillum rubrum], encoded by cooH (P31895) + cooU (P72319) + cooX (P72318) + cooL (P72317) + cooK (P77937) + cooM (P72316)
   enzyme: Ech hydrogenase [Methanosarcina barkeri], encoded by echA (O59652) + echB (O59653) + echC (O59654) + echD (O59655) + echE (O59656) + echF (O59657); cofactors: a [4Fe-4S] iron-sulfur cluster, Ni2+
   enzyme: hydrogenase [Pyrococcus furiosus], encoded by mbhN (Q8U0Z4) + mbhM (Rru_A1562) + mbhL (mll1367) + mbhK (RF_0565) + mbhJ (Q9V0S7), mbhA, mbhB, mbhC, mbhD, mbhE, mbhF, mbhG, mbhH, mbhI
   enzyme: hydrogenase, encoded by HYDA1
   enzyme: hydrogenase [Caldanaerobacter subterraneus], encoded by echA, echB, echC, echD, echE, echF

Genes (65): mamB, mamA, glmE, glmS, mal, Q05514, ST2300, porA, porB, porC, porD, pfoA, porG, porE, PFR1, PS417_10515, ACAT1, mvaE, thlA1, phbA, bktB, Msed_0656, atoB, phaA, ACAT2, thl, Mpe_A3367, ERG10, AACT2, AACT1, mdpX, Msed_0399, hbd, crt1, crt, ech, ptb, buk1, cooH, cooU, cooX, cooL, cooK, cooM, echA, echB, echC, echD, echE, echF, mbhN, mbhM, mbhL, mbhK, mbhJ, mbhA, mbhB, mbhC, mbhD, mbhE, mbhF, mbhG, mbhH, mbhI, HYDA1
